INPP5A (Inositol polyphosphate-5-phosphatase A, Q14642), Homo sapiens

Lipid metabolism enzyme curated in SwissLipids (SLP:000000952). Curated reactions: 2.

- 1D-myo-inositol 1,4,5-trisphosphate + H2O => 1D-myo-inositol 1,4-bisphosphate + phosphate [RHEA:19798]
- H2O + 1D-myo-inositol 1,3,4,5-tetrakisphosphate => 1D-myo-inositol 1,3,4-trisphosphate + phosphate [RHEA:11393]